Organism: Homo sapiens

Receptors in cell-cell communication lists:
1. xxx: listed by Kirouac 2010

Ligand: secretory leukocyte protease inhibitor (antileukoproteinase)